ModelSEED biochemistry: compounds

Pro-tRNA-Cytidine4 (cpd27917): formula C9H11N3O11P2R2, charge -2; SMILES *OP(=O)([O-])OC[C@H]1O[C@@H](n2ccc(N)nc2=O)[C@H](O)[C@@H]1OP(=O)([O-])O*; synonyms a cytidine4 in tRNAPro; MetaCyc Pro-tRNA-Cytidine4; reaction: S-Adenosyl-L-methionine + Pro-tRNA-Cytidine4 <=> S-Adenosyl-homocysteine + H+ + Pro-tRNA-2-O-MeCytidine4 (rxn22937)
Propionyl-CoA-CO2-ligases (cpd27923): formula C17H27N5O4R2S, charge 0; SMILES *NC(=O)[C@H](CCCCNC(=O)CCCC[C@@H]1SCC2NC(=O)NC21)NC(*)=O; synonyms [propionyl-CoA:carbon-dioxide ligase (ADP-forming)]; MetaCyc Propionyl-CoA-CO2-ligases; reaction: ATP + BIOT + Apo-Propionyl-CoA-CO2-ligases <=> PPi + AMP + H+ + Propionyl-CoA-CO2-ligases (rxn19008)
Prot-Alanines (cpd27924): formula C3H6NOR2, charge 1; SMILES *[NH2+][C@@H](C)C(*)=O; synonyms a [protein]-L-alanine; a peptidyl-L-alanine; MetaCyc Prot-Alanines; reaction: H2O + Prot-Alanines <=> L-Alanine + Peptides (rxn19083)
Protein-D-serines (cpd27929): formula C3H6NO2R2, charge 1; SMILES *[NH2+][C@H](CO)C(*)=O; synonyms -D-Ser-; D-Ser; D-serine residue; D-seryl; DSer; a [protein]-D-serine; MetaCyc Protein-D-serines; ChEBI 29998; reaction: Protein-L-serines <=> Protein-D-serines (rxn18976)
Protein-Glycines (cpd27933): formula C2H4NOR2, charge 1; SMILES *[NH2+]CC(*)=O; synonyms a [protein]-glycine; MetaCyc Protein-Glycines; reaction: O2 + L-Ascorbate + Protein-Glycines <=> H2O + Dehydroascorbate + CPD-8528 (rxn20516)
Protein-N-methyl-histidines (cpd27946): formula C7H10R2N3O+, charge 1; SMILES *[NH2+][C@@H](Cc1cn(C)cn1)C(*)=O; synonyms 1'-methyl-L-histidine; 4-METHYL-HISTIDINE; N(tele)-methyl-L-histidine residue; a [protein] 3-N-methylhistidine; a [protein] 3-methylhistidine; a [protein] N3-methyl-histidine; a [protein] Ntau-methyl-histidine; MetaCyc Protein-N-methyl-histidines; ChEBI 16367; reaction: S-Adenosyl-L-methionine + Protein-Histidines <=> S-Adenosyl-homocysteine + H+ + Protein-N-methyl-histidines (rxn17439)
Protein-N-phosphohistidine (cpd27947): formula C6H7N3O4PR2, charge -1; SMILES *[NH2+]C(Cc1cn(P(=O)([O-])[O-])cn1)C(*)=O; MetaCyc Protein-N-phosphohistidine; reaction: ATP + Protein-Histidines <=> ADP + 2 H+ + Protein-N-phosphohistidine (rxn17698)
Protein-N5-alkylglutamines (cpd27948): formula C6H10N2O2R3, charge 1; SMILES *CNC(=O)CC[C@H]([NH2+]*)C(*)=O; synonyms a protein-N5-alkylglutamine; MetaCyc Protein-N5-alkylglutamines; reaction: Alkylamines + Protein-L-glutamine <=> NH3 + Protein-N5-alkylglutamines (rxn17490)
Protein-N5-methyl-L-glutamine (cpd27949): formula C6H11N2O2R2, charge 1; SMILES *[NH2+][C@@H](CCC(=O)NC)C(*)=O; synonyms N(5)-methyl-L-glutamine residue; N(5)-methyl-L-glutaminyl; Release-factor-N5-Methyl-L-glutamine; Ribosomal-protein-L3-N5M-L-glutamine; a [protein]-N5-methyl-L-glutamine; a [release factor]-N5-methyl-L-glutamine; a [ribosomal protein L3]-N5-methyl-L-glutamine; MetaCyc Protein-N5-methyl-L-glutamine, Release-factor-N5-Methyl-L-glutamine, Ribosomal-protein-L3-N5M-L-glutamine; ChEBI 61891; reaction: S-Adenosyl-L-methionine + Protein-L-glutamine <=> S-Adenosyl-homocysteine + H+ + Protein-N5-methyl-L-glutamine (rxn25984)
Protein-a-D-glucosyl-1-2-b-D-galactosyls (cpd27961): MetaCyc Protein-a-D-glucosyl-1-2-b-D-galactosyls; reaction: H2O + Protein-a-D-glucosyl-1-2-b-D-galactosyls <=> beta-D-Glucose + Protein-b-D-galactosyl-L-hydroxylysines (rxn17897)
Protein-b-D-galactosyl-L-hydroxylysines (cpd27962): MetaCyc Protein-b-D-galactosyl-L-hydroxylysines; reaction: H2O + Protein-a-D-glucosyl-1-2-b-D-galactosyls <=> beta-D-Glucose + Protein-b-D-galactosyl-L-hydroxylysines (rxn17897)
Protein-disaccharide-L-ser (cpd27963): formula C19H32N3O11R2, charge 1; SMILES *[NH2+][C@@H](CO[C@@H]1O[C@H](C)[C@@H](NC(C)=O)[C@H](O[C@H]2O[C@H](CO)[C@@H](O)[C@H](O)[C@H]2O)[C@H]1NC(C)=O)C(*)=O; synonyms a 3-O-[alpha-D-glucosyl-(1->3)-N,N'-diacetyl-beta-D-bacillosaminyl]-(Ser)-[protein]; MetaCyc Protein-disaccharide-L-ser; reaction: glucosaminyl-alpha1,3-N,N'-diacetylbacillosaminyl-alpha1-diphospho-di-trans,octa-cis-undecaprenol + Protein-L-serines <=> H+ + Bactoprenyl diphosphate + Protein-disaccharide-L-ser (rxn23577)
Protein-erythrulosamines (cpd27964): formula C10H20N2O4R2, charge 2; SMILES *[NH2+][C@@H](CCCC[NH2+]CC(=O)[C@H](O)CO)C(*)=O; synonyms N(6)-(D-erythrulosyl)-L-lysine residue; a [protein]-N6-D-erythrulosyl-L-lysine; a protein erythrulosamine lysine; MetaCyc Protein-erythrulosamines; ChEBI 144587; reaction: ATP + Protein-erythrulosamines <=> ADP + H+ + Protein-phospho-erythrulosamines (rxn22308)
Protein-fructosamines (cpd27965): formula C12H24N2O6R2, charge 2; SMILES *[NH2+][C@@H](CCCC[NH2+]CC(=O)[C@@H](O)[C@H](O)[C@H](O)CO)C(*)=O; synonyms N(6)-(D-fructosyl)-L-lysine(1+) residue; a [protein]-N6-(1-deoxy-D-fructos-1-yl)-L-lysine; a protein fructosamine; MetaCyc Protein-fructosamines; ChEBI 143253; reaction: ATP + Protein-fructosamines <=> ADP + H+ + Protein-phospho-fructosamines (rxn22307)
Protein-gamma-glutamates (cpd27966): formula C5H7NO3R2, charge 0; SMILES *[NH2+][C@H](CCC(*)=O)C(=O)[O-]; synonyms a [protein]-gamma-L-glutamate; MetaCyc Protein-gamma-glutamates; reaction: Protein-gamma-glutamates <=> L-Glutamate + Peptides (rxn18077)
Protein-methylthio-L-aspartates (cpd27969): MetaCyc Protein-methylthio-L-aspartates; reaction: S-Adenosyl-L-methionine + General-Protein-Substrates <=> S-Adenosyl-homocysteine + Protein-methylthio-L-aspartates (rxn26378)
Protein-phospho-erythrulosamines (cpd27973): formula C10H19N2O7PR2, charge 0; SMILES *[NH2+][C@@H](CCCC[NH2+]CC(=O)[C@@H](CO)OP(=O)([O-])[O-])C(*)=O; synonyms N(6)-(3-O-phospho-D-erythrulosyl)-L-lysine residue; a [protein]-N6-(O3)-phospho-D-erythrulosyl-L-lysine; MetaCyc Protein-phospho-erythrulosamines; ChEBI 144624; reaction: ATP + Protein-erythrulosamines <=> ADP + H+ + Protein-phospho-erythrulosamines (rxn22308)
Protein-phospho-fructosamines (cpd27974): formula C12H23N2O9PR2, charge 0; SMILES *[NH2+][C@@H](CCCC[NH2+]CC(=O)[C@@H](OP(=O)([O-])[O-])[C@H](O)[C@H](O)CO)C(*)=O; synonyms N(6)-(3-O-phospho-D-fructosyl)-L-lysine residue; a [protein]-N6-(1-deoxy-3-O-phospho-D-fructos-1-yl)-L-lysine; MetaCyc Protein-phospho-fructosamines; ChEBI 143254; reaction: ATP + Protein-fructosamines <=> ADP + H+ + Protein-phospho-fructosamines (rxn22307)
Protein-phospho-psicosamines (cpd27975): formula C12H23N2O9PR2, charge 0; SMILES *[NH2+][C@@H](CCCC[NH2+]CC(=O)[C@H](OP(=O)([O-])[O-])[C@H](O)[C@H](O)CO)C(*)=O; synonyms N(6)-(3-O-phospho-D-psicosyl)-L-lysine residue; a [protein]-N6-(O3)-phospho-D-psicosyl-L-lysine; MetaCyc Protein-phospho-psicosamines; ChEBI 144622; reaction: ATP + Protein-psicosamines <=> ADP + H+ + Protein-phospho-psicosamines (rxn22306)
Protein-phospho-ribulosamines (cpd27976): formula C11H21N2O8PR2, charge 0; SMILES *[NH2+][C@@H](CCCC[NH2+]CC(=O)[C@H](OP(=O)([O-])[O-])[C@H](O)CO)C(*)=O; synonyms N(6)-(3-O-phospho-D-ribulosyl)-L-lysine residue; a [protein]-N6-(3-O-phospho-D-ribulosyl)-L-lysine; MetaCyc Protein-phospho-ribulosamines; ChEBI 90420; reaction: ATP + Protein-ribulosamines <=> ADP + H+ + Protein-phospho-ribulosamines (rxn22305)
Protein-psicosamines (cpd27977): formula C12H24N2O6R2, charge 2; SMILES *[NH2+][C@@H](CCCC[NH2+]CC(=O)[C@H](O)[C@H](O)[C@H](O)CO)C(*)=O; synonyms N(6)-(D-psicosyl)-L-lysine residue; a [protein]-N6-D-psicosyl-L-lysine; a protein psicosamine; MetaCyc Protein-psicosamines; ChEBI 144621; reaction: ATP + Protein-psicosamines <=> ADP + H+ + Protein-phospho-psicosamines (rxn22306)
Protein-ribulosamines (cpd27978): formula C11H22N2O5R2, charge 2; SMILES *[NH2+][C@@H](CCCC[NH2+]CC(=O)[C@H](O)[C@H](O)CO)C(*)=O; synonyms N(6)-D-ribulosyl-L-lysine residue; a [protein]-N6-D-ribulosyl-L-lysine; a protein ribulosamine; MetaCyc Protein-ribulosamines; ChEBI 90418; reaction: ATP + Protein-ribulosamines <=> ADP + H+ + Protein-phospho-ribulosamines (rxn22305)
Protein-tyrosine-O-sulfates (cpd27980): formula C9H9NO5R2S, charge 0; SMILES *[NH2+][C@@H](Cc1ccc(OS(=O)(=O)[O-])cc1)C(*)=O; synonyms L-tyrosine O-sulfate residue; a protein L-tyrosine-O-sulfate; MetaCyc Protein-tyrosine-O-sulfates; ChEBI 65286; reaction: 3-phosphoadenylylsulfate + Protein-Tyrosines <=> Adenosine 3-5-bisphosphate + H+ + Protein-tyrosine-O-sulfates (rxn20624)
Proteins-with-correct-disulfides (cpd27991): synonyms a protein with correct disulfide bonds; MetaCyc Proteins-with-correct-disulfides; reaction: Proteins-with-incorrect-disulfides <=> Proteins-with-correct-disulfides (rxn18983)
Purine-Diphosphates (cpd27996): formula C5H9O10P2R, charge -2; SMILES *[C@@H]1O[C@H](COP(=O)([O-])OP(=O)([O-])O)[C@@H](O)[C@H]1O; MetaCyc Purine-Diphosphates; reaction: Adenosyl cobinamide + Purine-Triphosphates <=> H+ + Adenosyl cobinamide phosphate + Purine-Diphosphates (rxn17672)
Purine-Mononucleotides (cpd27997): formula C5H8O7PR, charge -2; SMILES *[C@@H]1O[C@H](COP(=O)([O-])[O-])[C@@H](O)[C@H]1O; MetaCyc Purine-Mononucleotides; reaction: PPi + Purine-Ribonucleosides <=> Phosphate + H+ + Purine-Mononucleotides (rxn17664)
Purine-Triphosphates (cpd27999): formula C5H9O13P3R, charge -3; SMILES *[C@@H]1O[C@H](COP(=O)([O-])OP(=O)([O-])OP(=O)([O-])O)[C@@H](O)[C@H]1O; MetaCyc Purine-Triphosphates; reaction: Adenosyl cobinamide + Purine-Triphosphates <=> H+ + Adenosyl cobinamide phosphate + Purine-Diphosphates (rxn17672)
a pyrimidine deoxyribonucleoside (cpd28003): formula C5H9O3R, charge 0, mass 197.0; SMILES *[C@H]1C[C@H](O)[C@@H](CO)O1; synonyms a pyrimidine 2'-deoxyribonucleoside; MetaCyc Pyrimidine-Deoxyribonucleosides
Pyrimidine-nucleotides (cpd28005): synonyms a pyrimidine 5'-nucleotide; a pyrimidine nucleotide; MetaCyc Pyrimidine-nucleotides; reaction: H2O + Pyrimidine-nucleotides <=> ribose-5-phosphate + Pyrimidines (rxn18014)
Pyrimidines (cpd28006): formula C4H4N2, charge 0; SMILES c1cncnc1; InChIKey CZPWVGJYEJSRLH-UHFFFAOYSA-N; synonyms a pyrimidine; a pyrimidine-related compound; MetaCyc Pyrimidines; reaction: H2O + Pyrimidine-nucleotides <=> ribose-5-phosphate + Pyrimidines (rxn18014)
Pyrimidodiazepines (cpd28007): formula C9H11N5O2, charge 0; SMILES CC(=O)C1=Nc2c(nc(N)[nH]c2=O)NCC1; InChIKey XEAAIJWYCBLWNK-UHFFFAOYSA-N; MetaCyc Pyrimidodiazepines; reaction: H2O + Oxidized glutathione + Pyrimidodiazepines <=> 2 GSH + 6-Pyruvoyltetrahydropterin (rxn17249)
Pyrophosphate-inositol-phosphates (cpd28008): synonyms a diphospho-myo-inositol pentakisphosphate; a diphospho-myo-inositol polyphosphate; a pyrophosphate-containing inositol phosphate; MetaCyc Pyrophosphate-inositol-phosphates; reaction: H2O + Pyrophosphate-inositol-phosphates <=> Phosphate + Myo-inositol-polyphosphates (rxn18187)
Pyruvate-Kinases (cpd28010): synonyms a pyruvate kinase; MetaCyc Pyruvate-Kinases; reaction: H2O + pyruvatekinasephosphate <=> Phosphate + Pyruvate-Kinases (rxn20654)
quinolinate nucleotide (cpd28016): formula C12H11NO11P, charge -3, mass 379.0; SMILES O=C([O-])c1ccc[n+](C2OC(COP(=O)([O-])[O-])C(O)C2O)c1C(=O)[O-]; InChIKey BRYXMUKJBTTYHL-UHFFFAOYSA-K; MetaCyc QUINOLINATE_NUCLEOTIDE
R-2-METHYLACYL-COA (cpd28021): formula C24H35N7O17P3RS, charge -4; SMILES *[C@@H](C)C(=O)SCCNC(=O)CCNC(=O)[C@H](O)C(C)(C)COP(=O)([O-])OP(=O)([O-])OC[C@H]1O[C@@H](n2cnc3c(N)ncnc32)[C@H](O)[C@@H]1OP(=O)([O-])[O-]; synonyms a (2R)-2-methylacyl-CoA; MetaCyc R-2-METHYLACYL-COA; reaction: S-2-METHYLACYL-COA <=> R-2-METHYLACYL-COA (rxn18981)
R-2-methyl-butyryl-CoA (cpd28022): formula C25H38N7O18P3S, charge -4, mass 853.0; SMILES CC[C@@H](O)C(=O)SCCNC(=O)CCNC(=O)[C@H](O)C(C)(C)COP(=O)([O-])OP(=O)([O-])OC[C@H]1O[C@@H](n2cnc3c(N)ncnc32)[C@H](O)[C@@H]1OP(=O)([O-])[O-]; InChIKey AIYBLGFBHQLGMH-XGVFZYDCSA-J; synonyms (2R)-hydroxybutanoyl-CoA; (R)-2-hydroxybutyryl-CoA(4-); MetaCyc R-2-METHYLBURYRYL-COA; ChEBI 87474; reaction: R-2-methyl-butyryl-CoA <=> H2O + Crotonyl-CoA (rxn52413)
R-lactoyl-CoA (cpd28031): formula C24H36N7O18P3S, charge -4, mass 839.0; SMILES C[C@@H](O)C(=O)SCCNC(=O)CCNC(=O)C(O)C(C)(C)COP(=O)([O-])OP(=O)([O-])OC[C@@H]1O[C@H](n2cnc3c(N)ncnc32)[C@H](O)[C@@H]1OP(=O)([O-])[O-]; InChIKey VIWKEBOLLIEAIL-MMOHYYNKSA-J; synonyms lactoyl-CoaA; MetaCyc R-LACTOYL-COA